Pathway figure: Carbonyl stress in PaC promotion induced by diabetes and mechanism of FL-926-16-mediated protection
Paper: Diabetes promotes invasive pancreatic cancer by increasing systemic and tumour carbonyl stress in KrasG12D/+ mice. Stefano Menini, et al. J Exp Clin Cancer Res. 2020;39:152. PMC7418209, F8
Possible Homo sapiens genes, matched automatically to the figure's text: EGFR, MAPK3, MAPK1, LATS1, YY1AP1

Caption: Carbonyl stress in PaC promotion induced by diabetes and mechanism of FL-926-16-mediated protection. Diabetes markedly accelerates tumour progression through hyperglycaemia-derived carbonyl stress. The increased availability of glucose feeds the glycolytic flux of tumour cells favouring local formation of RCS such as MGO, an inevitable side-product of glycolysis, and consequent AGE accumulation. In addition, circulating RCS and their protein adducts (i.e., AGEs) derived from non-enzymatic glycoxidation reactions occurring at the systemic level may also contribute to AGE accumulation in neoplastic lesions, which is associated with increased nuclear translocation of YAP, a key effector of Hippo pathway and regulator of tumour growth and invasion [, , , ]. Quenching of RCS and inhibition of AGE formation by the RCS sequestering agent FL-926-16 efficiently prevents hyperglycaemia-induced YAP activation and acceleration of PanIN progression to invasive PaC. LATS1 = large tumour suppressor kinase 1; ERK = extracellular signal-regulated kinase; p-EGFR = phosphorylated epidermal growth factor receptor; p-YAP = phosphorylated YAP
